The Corynebacterial Porin A (PorA) Family (TC 1.B.34)
=====================================================

Transporter Classification Database family. Class 1: Channels/Pores; subclass 1.B: β-Barrel Porins. Superfamily: Outer Membrane Pore-forming Protein V (OMPP-V) Superfamily.

The mycolata are a group of mycolic acid-containing bacteria which include the genera Rhodococcus, Gordona, Dietzia, Tsukamurella, Corynebacterium, Mycobacterium and Norcadia. They have an outer membrane in which the constituent mycolic acids are linked via ester bonds to the arabinogalactan that is attached to the murein of the cell wall. The mycolic acids are 2-branched, 3-hydroxylated fatty acids of varying lengths depending on the organism (i.e., 60-90 carbon atoms for the Mycobacteria, 46-58 carbon atoms for the Norcadia and 22-38 carbon atoms for the Corynebacteria). Porins allow permeation of small hydrophilic molecules across the outer membrane permeability barrier (see the MBP family, TC# 1.B.24).

PorA is a small (45 aa) porin of Corynebacterium glutamicum with an excess of four negative charges in agreement with its cation selectivity. It forms wide, oligomeric water-filled pores. It is encoded by a 138 bp gene, porA. Deletion of this gene from C. glutamicum results in slow growth and lower antibiotic sensitivities. PorA is therefore believed to be a major hydrophilic pathway through the cell wall (outer membrane) of some Corynebacteria (Costa-Riu et al., 2003).

PorA does not have an N-terminal leader sequence suggesting that its export across the cytoplasmic membrane does not occur via the Sec pathway. Only Corynebacteria possess homologues of PorA. C. glutamicum has only one gene coding for a PorA homologue. C. efficiens does not have a porA gene in its genome, so another outer membrane porin must serve the equivalent of the PorA function. Both C. glutamicum and C. efficiens have two homologous anion-selective outer membrane porins called PorB and PorC. They are in the PorB family (TC #1.B.41) and provide outer membrane, anion selective pore functions (Costa-Riu et al., 2003).

C. diphtheriae does have a 43aa PorA. It lacks a signal sequence but shows 40% identity and 62% similarity (with no gaps) in a stretch of 26 compared residues (15-41 in the C. glutamicum PorA). The C. diphtheriae PorA had an apparent molecular mass of about 66 kDa as determined on Tricine-containing sodium dodecyl sulfate-polyacrylamide gel electrophoresis gels and consisted of subunits having a molecular mass of about 5 kDa. Single-channel experiments with the purified protein suggested that the protein formed channels with a single-channel conductance of 2.25 nS in 1 M KCl. Further single-channel analysis suggested that the cell wall channel is wide and water filled because it has only slight selectivity for cations over anions and its conductance followed the mobility sequence of cations and anions in the aqueous phase (Schiffler et al., 2007).

More recent studies revealed that PorA and PorH (1.B.59) form heterooligomeric pores, and in spite of the earlier reports, they are both required for pore formation (Barth et al. 2010). They comprise the major outer membrane porin in these Corynebacteria, and no other protein is required. However, they are apparently post-translationally modified by mycolic acids (Rath et al. 2011). Although the molecular weight of each subunit is about 5 KDa, the complex has an apparent molecular mass of about 66 KDa, suggesting that it contains about 12 subunits (Schiffler et al. 2007). Porin A-Porin H ion channels have been reconstituted in liposomes. With properly mycoloylated proteins, it manifests the typical voltage dependent ion channel properties of an outer membrane porin (Hünten et al. 2005; Rath et al. 2013).

PorA and PorH are of about the same size and topology, show substantial sequence similarity with each other, and are homologous (T. Su and MH Saier, unpublished observations). In contrast to most outer membrance proteins in Corynebacteria which have signal sequences and beta-barrel structures resembling those of Gram-negative bacteria (Marchand et al. 2012), these small proteins seem to lack signal sequences, and may have strongly amphipathic transmembrane alpha-helical structures (T. Su and MH Saier, unpublished results).

Mahendran designed an anion selective pore using synthetic peptides that derive from the protein PorACj from Corynebacterium jeikeium (see figure below). The wild-type pPorA monomer 67, consisting of 40 amino acids, folds into an α-helix and self-assembles in the membrane to give a highly conducting pore (G = 3.0 ± 0.2 nS at +50 mV) that is anion-selective (PCl/PK+ ∼ 3/1). They proposed that pPorA 67 forms a hexameric pore (67)6, with diameter = 1.2 nm (Davis et al. 2020). Two experiments were consistent with this proposal that positioning of cationic and anionic sidechains at the mouth of the pore controls ion selectivity. First, conductance was abruptly and completely turned off upon addition of anionic α-cyclodextrins. This result is consistent with these anionic sugars being electrostatically attracted to the mouth of the pore and then getting lodged in the lumen, thus blocking ion transport. Second, both the size (∼1.4 nm) and ion selectivity of the channel were significantly altered by a single point mutation that changed a cationic lysine to a neutral cysteine. The mutant peptide pPorA-K24C formed an octameric pore that proved to be cation-selective and blocked by cationic α-cyclodextrins. Overall, this study highlighted the power of engineering synthetic peptides to form transmembrane pores of different sizes and ion selectivities. Solid-phase synthesis can provide peptides containing unnatural amino acids, which could allow one to probe chemical reactions and molecular recognition inside the lumen of a single pore.

Schematic showing self-assembly of an α-helical peptide 67 into a membrane active channel, namely the hexameric (67)6. This anion-selective channel can be blocked by anionic α-cyclodextrins. Copyright 2019, American Chemical Society.

The generalized transport reaction catalyzed by PorA is:

small molecules (out) → small molecules (in).